Regulon: BSU25760 regulon
Organism: Bacillus subtilis subsp. subtilis str. 168
Source: Abasy Atlas
Regulator gene: pseudo

Activated targets (135):
- ytlD (BSU30620), ABC transporter permease: weak evidence
- ytlC (BSU30610), ABC transporter ATP-binding protein: weak evidence
- ytlA (BSU30595), binding protein YtlA: weak evidence
- lytH (BSU32340), L-Ala--D-Glu endopeptidase: weak evidence
- sspG (BSU32640), small acid-soluble spore protein G: weak evidence
- ytdA (BSU30850), UTP--glucose-1-phosphate uridylyltransferase: weak evidence
- yhjQ (BSU10600), cysteine-rich protein YhjQ: weak evidence
- yhjR (BSU10610), hypothetical protein: weak evidence
- yndL (BSU17820), hypothetical protein: weak evidence
- yitB (BSU10930), phosphoadenosine phosphosulfate reductase: weak evidence
- yitA (BSU10920), putative sulfate adenylyltransferase: weak evidence
- yitD (BSU10950), phosphosulfolactate synthase: weak evidence
- ytxO (BSU30890), hypothetical protein: weak evidence
- spoVIF (BSU11810), sporulation-specific transcription factor SpoVIF: weak evidence
- cotV (BSU11780), spore coat protein V: weak evidence
- cotW (BSU11770), spore coat protein W: weak evidence
- cotT (BSU12090), spore coat protein: weak evidence
- cotR (BSU34530), sporulation hydrolase CotR: weak evidence
- cotS (BSU30900), spore coat protein S: weak evidence
- cotP (BSU05550), spore coat protein P: weak evidence
- cgeA (BSU19780), spore maturation protein CgeA: weak evidence
- cgeC (BSU19770), spore maturation protein CgeC: weak evidence
- cgeB (BSU19790), spore maturation protein CgeB: weak evidence
- cgeE (BSU19750), N-acetyltransferase CgeE: weak evidence
- cgeD (BSU19760), spore maturation protein CgeD: weak evidence
- cotX (BSU11760), spore coat protein X: weak evidence
- cotY (BSU11750), spore coat protein Y: weak evidence
- cotF (BSU40530), spore coat protein F: weak evidence
- oxdD (BSU18670), oxalate decarboxylase (Mn2+-dependent); spore constituent: weak evidence
- cotD (BSU22200), spore coat protein D: weak evidence
- cotE (BSU17030), spore coat protein E: weak evidence
- cotB (BSU36050), spore coat protein B: weak evidence
- yhcO (BSU09165), hypothetical protein: weak evidence
- cotA (BSU06300), spore coat protein A: weak evidence
- cotM (BSU17970), spore coat protein M: weak evidence
- cotH (BSU36060), inner spore coat protein H: weak evidence
- cotI (BSU30920), spore coat protein I: weak evidence
- dapA (BSU16770), 4-hydroxy-tetrahydrodipicolinate synthase: weak evidence
- gerPF (BSU10670), spore germination protein: weak evidence
- gerPE (BSU10680), spore germination protein GerPE: weak evidence
- gerPD (BSU10690), spore germination protein GerPD: weak evidence
- gerPC (BSU10700), spore germination protein GerPC: weak evidence
- gerPB (BSU10710), spore germination protein: weak evidence
- dapG (BSU16760), aspartokinase 1: weak evidence
- cotZ (BSU11740), spore coat protein Z: weak evidence
- yjqC (BSU12490), hypothetical protein: weak evidence
- ydgB (BSU05570), hypothetical protein: weak evidence
- ydgA (BSU05560), hypothetical protein: weak evidence
- BSU26390, pseudo: weak evidence
- yosX (BSU19970), hypothetical protein: weak evidence
- lipC (BSU04110), spore germination lipase LipC: weak evidence
- ypqA (BSU22240), hypothetical protein: weak evidence
- cotG (BSU36070), spore coat protein G: weak evidence
- yodH (BSU19600), methyltransferase: weak evidence
- yodI (BSU19610), hypothetical protein: weak evidence
- csfB (BSU00240), sporulation protein CsfB: weak evidence
- cotC (BSU17700), spore coat protein C: weak evidence
- BSU19810, pseudo: weak evidence
- spsL (BSU37810), spore coat polysaccharide biosynthesis protein SpsL: weak evidence
- ynzH (BSU17670), spore coat protein: weak evidence
- yxeE (BSU39580), hypothetical protein: weak evidence
- asd (BSU16750), aspartate-semialdehyde dehydrogenase: weak evidence
- yhzE (BSU09958), hypothetical protein: weak evidence
- spsE (BSU37870), spore coat polysaccharide biosynthesis protein SpsE: weak evidence
- spsF (BSU37860), spore coat polysaccharide biosynthesis protein SpsF: weak evidence
- spsG (BSU37850), spore coat polysaccharide biosynthesis protein SpsG: weak evidence
- spsA (BSU37910), spore coat polysaccharide biosynthesis protein SpsA: weak evidence
- spsB (BSU37900), spore coat polysaccharide biosynthesis protein SpsB: weak evidence
- spsC (BSU37890), spore coat polysaccharide biosynthesis protein SpsC: weak evidence
- ylbE (BSU14980), hypothetical protein: weak evidence
- ylbD (BSU14970), hypothetical protein: weak evidence
- yisZ (BSU10910), adenylyl-sulfate kinase: weak evidence
- yrkC (BSU26560), hypothetical protein: weak evidence
- yjzB (BSU11320), hypothetical protein: weak evidence
- yurS (BSU32650), hypothetical protein: weak evidence
- ftsY (BSU15950), signal recognition particle receptor FtsY: weak evidence
- yabG (BSU00430), sporulation-specific protease YabG: weak evidence
- yfhP (BSU08620), hypothetical protein: weak evidence
- comB (BSU10940), 2-phospho,3-sulfolactate phosphatase (sporulation related): weak evidence
- ywrJ (BSU36040), hypothetical protein: weak evidence
- BSU26559, pseudo: weak evidence
- yisY (BSU10900), AB hydrolase superfamily protein YisY: weak evidence
- gerE (BSU28410), spore germination protein GerE: weak evidence
- spsK (BSU37820), spore coat polysaccharide biosynthesis protein SpsK: weak evidence
- yvdP (BSU34520), FAD-linked oxidoreductase YvdP: weak evidence
- spsD (BSU37880), spore coat polysaccharide biosynthesis protein SpsD: weak evidence
- gerT (BSU19490), spore germination protein GerT: weak evidence
- dpaB (BSU16740), spore dipicolinate synthase subunit B: weak evidence
- ymaG (BSU17310), hypothetical protein: weak evidence
- dpaA (BSU16730), spore dipicolinate synthase subunit A: weak evidence
- tgl (BSU31270), protein-glutamine gamma-glutamyltransferase: weak evidence
- ykuD (BSU14040), L,D-transpeptidase YkuD: weak evidence
- gerPA (BSU10720), spore germination protein GerPA: weak evidence
- cotSA (BSU30910), spore coat protein SA: weak evidence
- yaaO (BSU00270), hypothetical protein: weak evidence
- yaaN (BSU00260), hypothetical protein: weak evidence
- BSU25760, pseudo: weak evidence
- rmlA (BSU37840), glucose-1-phosphate thymidylyltransferase: weak evidence
- yfnH (BSU07270), glucose-1-phosphate cytidylyltransferase: weak evidence
- yfnG (BSU07280), CDP-sugar-dehydratase/epimerase: weak evidence
- yfnF (BSU07290), hypothetical protein: weak evidence
- yfnE (BSU07300), glycosyltransferase YfnE: weak evidence
- yfnD (BSU07310), hypothetical protein: weak evidence
- yppG (BSU22250), hypothetical protein: weak evidence
- yotM (BSU19830), hypothetical protein: weak evidence
- yotN (BSU19820), hypothetical protein: weak evidence
- yotH (BSU19880), membrane protein: weak evidence
- yotI (BSU19870), hypothetical protein: weak evidence
- yotJ (BSU19860), hypothetical protein: weak evidence
- yotK (BSU19850), hypothetical protein: weak evidence
- yotD (BSU19920), hypothetical protein: weak evidence
- yotE (BSU19910), hypothetical protein: weak evidence
- yotF (BSU19900), hypothetical protein: weak evidence
- yotG (BSU19890), hypothetical protein: weak evidence
- yotB (BSU19940), hypothetical protein: weak evidence
- yotC (BSU19930), hypothetical protein: weak evidence
- spoVK (BSU17420), stage V sporulation protein K: weak evidence
- rfbB (BSU37830), dTDP-glucose 4,6-dehydratase: weak evidence
- csk22 (BSU19110), mother cell-specific membrane sporulation protein: weak evidence
- yeeK (BSU06850), spore coat protein YeeK: weak evidence
- ykvP (BSU13780), spore protein YkvP: weak evidence
- ykzQ (BSU13789), hypothetical protein: weak evidence
- cwlC (BSU17410), sporulation-specific N-acetylmuramoyl-L-alanine amidase: weak evidence
- xpaC (BSU00250), 5-bromo 4-chloroindolyl phosphate hydrolysis protein XpaC: weak evidence
- cwlJ (BSU02600), cell wall hydrolase CwlJ: weak evidence
- yqfQ (BSU25150), hypothetical protein: weak evidence
- cwlH (BSU25710), N-acetylmuramoyl-L-alanine amidase CwlH: weak evidence
- ysnD (BSU28320), hypothetical protein: weak evidence
- spoIISA (BSU12830), stage II sporulation protein SA: weak evidence
- spoIISB (BSU12820), stage II sporulation protein SB: weak evidence
- ykvQ (BSU13790), glycosylase YkvQ: weak evidence
- BSU_misc_RNA_79, miscRNA: weak evidence
- ytcB (BSU30870), UDP-glucose epimerase YtcB: weak evidence
- ytcC (BSU30880), glycosyltransferase YtcC: weak evidence
- ytcA (BSU30860), UDP-glucose 6-dehydrogenase YtcA: weak evidence
